cathepsin 8
KEGG ortholog K24379
Symbol: CTS8
EC: 3.4.22.-

Functional classification
* KEGG Orthology (KO) > Brite Hierarchies > Protein families: metabolism > Peptidases and inhibitors
* Peptidases and inhibitors > Cysteine peptidases > Family C1: papain family

Genes in model organisms
* Mus musculus (house mouse): Cts8
* Rattus norvegicus (rat): Cts8l1, Cts8

References
* Deussing J et al. Identification and characterization of a dense cluster of placenta-specific cysteine peptidase genes and related genes on mouse chromosome 13. Genomics 79:225-40 (2002) PMID:11829493
